# Calcium homeostasis

Organism: Mus musculus
Source: MitoCarta3.0 (Rath et al. 2021, PMID:33174596)

Calcium cycle (9):
Letm1 Mcu Mcub Micu1 Micu2 Micu3 Slc25a3 Slc8b1 Smdt1

Mitochondrial permeability transition pore (6):
Ppif Slc25a31 Slc25a4 Slc25a5 Vdac1 Vdac3

EF hand proteins (11):
Efhd1, Micu1, Micu2, Micu3, Rhot1, Rhot2, Slc25a12, Slc25a13, Slc25a23, Slc25a24, Slc25a25

Parent terms: is a Signaling
Child terms with annotated genes: Calcium cycle (9); Mitochondrial permeability transition pore (6); EF hand proteins (11)
